Organism: Bacillus subtilis 168
Source: BsubCyc 2.6

Steps:
1. natK (BSU02730) product [cell envelope (sensu Gram-positive Bacteria)] + natR (BSU02740) product [cytosol] => natK (BSU02730) product [cell envelope (sensu Gram-positive Bacteria)] + natR (BSU02740) product [cytosol]
   no enzyme is linked to this step in the database
2. ATP [cytosol] + natK (BSU02730) product [cell envelope (sensu Gram-positive Bacteria)] => ADP [cytosol] + natK (BSU02730) product [cell envelope (sensu Gram-positive Bacteria)]
   no enzyme is linked to this step in the database

Genes (2): natR, natK

The pathway described above is: NatKR two-component signal transduction system

Identifier: PWY8J2-13
Pathway class: Signal transduction pathways
